SEG2 (SGD:S000001588)
GO-CAM causal activity model. Organism: Saccharomyces cerevisiae S288C.

Annotated activities:
- SEG2 has no recorded molecular function [no data found: GO_REF:0000015]
- SEG2 has no recorded biological process [no data found: GO_REF:0000015]
Other statements:
- SEG2 (located in cell periphery) [high throughput direct assay: PMID 26928762]